Defb4 (MGI:MGI:1927667)
Organism: Mus musculus
Type: Gene Ontology causal activity model

Annotated activities:
- Defb4 acts causally upstream of or within defense response to bacterium [PMID 23670560]
Other statements:
- Defb4 (located in extracellular region) [PMID 21115716]